# ERCC excision repair associated
Organism: Homo sapiens
Source: HGNC, mainclass

Members (7):
- ERCC1, ERCC2, ERCC3, ERCC4, ERCC5, ERCC6, ERCC8